Possible Homo sapiens genes, matched automatically to the figure's text: GBA3

Caption: Proposed metabolic pathway of guanfacine
Paper: Metabolite profiling of guanfacine in plasma and urine of healthy Japanese subjects after oral administration of guanfacine extended‐release tablets. Yuji Inoue, et al. Biopharm Drug Dispos. 2019 Sep;40(8):282-293. PMC6790749, Figure 6
Pathway figure: Proposed metabolic pathway of guanfacine
